A mathematical model


Rules and equations
- ENa = RToF * ln(Nao / Nai)
- ECa = RToF * ln(Cao / Cai) * 0.5
- d(Ki)/dt = {ratei if Ki > 0; otherwise 0}
- d(Ko)/dt = {rateo if Ko > 0; otherwise 0}
- EK = RToF * ln(Ko / Ki)
- iK = gK * (EGoldman - EK) * 1000
- RT = R * Temp
- RToF = 1000 * RT / Farad
- boltzg = 0.001 * zg * qe / (kB * Temp)
- RTozF = RToF / valence
- EGoldman = {RToF * ln((gK * Ki + gNa * Nai + gCa * Cai * 0.5 + Jep * RToF / Em) / (gK * Ko + gNa * Nao + gCa * Cao * 0.5 + Jep * RToF / Em)) * (-1) if Ko > 0 and Ki > 0 and Nao > 0 and Nai > 0 and Cao > 0 and Cai > 0; otherwise 0}
- tenfold = loge10 * RTozF
- Em = {RToF * ln((gK * Ki + gNa * Nai + gCa * Cai * 0.5) / (gK * Ko + gNa * Nao + gCa * Cao * 0.5)) * (-1) if Ko > 0 and Ki > 0 and Nao > 0 and Nai > 0 and Cao > 0 and Cai > 0; otherwise 0}

Parameters
Temp = 310.16 K; rateo = 1 mM/ms; qe = 1.6022e-19 coulomb; Nav = 6.0221e+23; zg = 10; ratei = 1 mM/ms; R = 8.31441 J/(mol*K); Nao = 144 mM; valence = 1; gCa = 3e-07 siemens/cm^2; Nai = 12 mM; Jep = 1e-06 siemens*mM/cm^2
Kozero = 5 mM; Ko mM; kB = 1.3807e-23 volt*coulomb*K^-1; Cao = 2.8 mM; Ki mM; loge10 = 2.30259; Cai = 0.0002 mM; gK = 0.0003 siemens/cm^2; gNa = 3e-06 siemens/cm^2; Am = 1 cm^2; Farad = 96484.6 coulomb*mol^-1; Kizero = 150 mM

Initial assignments
- Ki = Kizero
- Ko = Kozero

This is GoldmanNaKPump_0 (Physiome JSim model).



MODEL NUMBER: 0107 MODEL NAME: GoldmanNaKPump SHORT DESCRIPTION: Model of transmembrane resting potential due to concentration differences in K, Na, and Ca across a membrane with constant conductance for each ion. Note the 0.5 times the Ca conductance is to account for the valence of 2. This should be an implicit Eqn equivalent to Eq 10.4 of Sperelakis, page 258 since we should use EGoldman in this last expression rather than Em. END DETAILED DESCRIPTION: Calculation of steady-state resting potential, EGoldman, due to Na, K, and Ca leakages, with or without the NaK ATPase (the "sodium pump"). Allows changing of concentrations and temperature in order to explore the Nernst and Goldman potential relationships.
Display is set up using log scaling on bottom two panels. Set rateo to a negative rate such as -1 mv/ms to show that Em and Egoldman changes as Ki decreases. Note in Model Outputs table that Em and Egoldman potentials are different.
Model accounts for two monovalent cations, K and Na, and one divalent ion, Ca, all driven by their electrochem gradients. Membrane separates 2 regions containing fixed concentrations of Na and Ca and varying amounts of K. Solute activities are unity. Currents reach S.S. instantaneously.
The NaKATPase, the sodium pump, creats a net efflux of positive charges, and therefore tends to polarize the membrane. The pump current can produce mambrane potentials more negative than EK. Oubain, a blocker of this ATPase, causes depolarization of 4 to 8 mV. The NaKATPase current changes during an action potential. To generate a pump current there must be K outside and Na inside. The pump reversal potential is highly negative, perhaps below -200 mV.
Nernst potentials are independent of conductance. Given a single channel conductance about 300 pSiemens; 10^6 chan -> 300 uS. What would be the the current flow at the starting concentrations Ko=5 and Ki=150 mM? Insert suitable concentrations for Ca, e.g. 1e-4 and 2 mM, and for Na, 12 and 144 mM and determine the slopes. See Notes within this .proj file for guidance.
SHORTCOMINGS/GENERAL COMMENTS:
KEY WORDS: Channel Nernst potential, ionic current, resting membrane potential, Tutorial, Electrophysiology
REFERENCES: Goldman David E. Potential, impedance, and rectification in membranes. J Gen Physiol 27: 37-60, 1943.
Hodgkin AL and Katz B. The effect of sodium ions on the electrical activity of the giant axon of the squid. J Physiol 108: 37-77, 1949.
Sperelakis N. Origin of the cardiac resting potential. Appendix: Physical principles, derivations, and applications. In: Handbook of Physiology, Sec. 2, The Cardiovascular System. Vol. 1, edited by Berne RM, Sperelakis N, and Geiger SR. Baltimore: Waverly Press, Inc., 1979, pp 187-267. 9
Hille B. Ion Channels of Excitable Membranes, Third Edition. Sunderland, Massachusetts: Sinauer Associates, 2001, 814 pp. page 19, Figure 1.6
REVISION HISTORY: Written by JBB 5mar11 Revised by: BEJ Date:09mar11 : Update format and edit comments Revised by: BEJ Date:16apr08 : Update description, copyright
When citing JSim please use this reference: Butterworth E, Jardine BE, Raymond GM, Neal ML, Bassingthwaighte JB. JSim, an open-source modeling system for data analysis [v3; ref status: indexed, http://f1000r.es/3n0] F1000Research 2014, 2:288 (doi: 10.12688/f1000research.2-288.v3)